inpp5kb (ZFIN:ZDB-GENE-100408-3)
Organism: Danio rerio
Type: Gene Ontology causal activity model

Annotated activities:
- inpp5kb acts causally upstream of or within camera-type eye development [PMID 28190456]
- inpp5kb acts causally upstream of or within skeletal muscle fiber development [PMID 28190456]